Choline O-acetyltransferase (gene CHAT, UniProt P28329, HMDBP00025, locus 10q11.2); also called CHOACTase, ChAT, Choline acetylase

Organism: Homo sapiens
Type: enzyme
EC: 2.3.1.6
General function: Involved in acyltransferase activity
Specific function: Catalyzes the reversible synthesis of acetylcholine (ACh) from acetyl CoA and choline at cholinergic synapses.
Domains: Carn_acyltransf (PF00755)

Reactions:
reaction R01023 (experimental data)

Pathways:
Cholinergic synapse (map04725); Glycerophospholipid metabolism (map00564); Phospholipid Biosynthesis (SMP00025)

Associated metabolites:
Acetylcholine; Choline; Acetyl-CoA; Coenzyme A; Acetyl CoA

Gene Ontology:
Biological process: adult walking behavior; response to drug; response to nutrient; phosphatidylcholine biosynthetic process; response to hypoxia; neurotransmitter secretion; memory; response to ethanol; acetylcholine biosynthetic process; antral ovarian follicle growth; dendrite development; establishment of synaptic specificity at neuromuscular junction; neuromuscular synaptic transmission; rhythmic behavior; rhythmic excitation
Cellular component: cytosol; mitochondrion; nucleus; neuronal cell body; axon
Function: catalytic activity; transferase activity; transferase activity, transferring acyl groups; transferase activity, transferring acyl groups other than amino-acyl groups; acyltransferase activity
Molecular function: choline O-acetyltransferase activity; choline binding

References:
PMID 15489334, PMID 1337937, PMID 11172068, PMID 15164054, PMID 1388731, PMID 1339386, PMID 3183663, PMID 1784419, PMID 17144655, PMID 12756141